Glycerophospholipid metabolism in Saccharolobus solfataricus (strain ATCC 35092 / DSM 1617 / JCM 11322 / P2) (Sulfolobus solfataricus)

Class: Membrane lipid metabolism

Member: Geranylgeranylglyceryl phosphate synthase, gene SSO0259, UniProt Q980N1, EC 2.5.1.41
  sn-glycerol 1-phosphate + (2E,6E,10E)-geranylgeranyl diphosphate = sn-3-O-(geranylgeranyl)glycerol 1-phosphate + diphosphate [RHEA:23404] PMID:15356000
  Cofactors: Mg(2+)
  Location: Cytoplasm
  Function: Prenyltransferase that catalyzes the transfer of the geranylgeranyl moiety of geranylgeranyl diphosphate (GGPP) to the C3 hydroxyl of sn-glycerol-1-phosphate (G1P). This reaction is the first ether-bond-formation step in the biosynthesis of archaeal membrane lipids.
  Evidence for the pathway: by sequence model
Member: CDP-archaeol synthase, gene carS (SSO0776), UniProt Q9UXG3, EC 2.7.7.67
  2,3-bis-O-(geranylgeranyl)-sn-glycerol 1-phosphate + CTP + H(+) = CDP-2,3-bis-O-(geranylgeranyl)-sn-glycerol + diphosphate [RHEA:25690]
  Cofactors: Mg(2+)
  Location: Cell membrane; Multi-pass membrane protein
  Function: Catalyzes the formation of CDP-2,3-bis-(O-geranylgeranyl)-sn-glycerol (CDP-archaeol) from 2,3-bis-(O-geranylgeranyl)-sn-glycerol 1-phosphate (DGGGP) and CTP. This reaction is the third ether-bond-formation step in the biosynthesis of archaeal membrane lipids.
  Evidence for the pathway: by sequence model
Member: Glycerol-1-phosphate dehydrogenase [NAD(P)+], gene egsA (SSO0760), UniProt Q9UXE7, EC 1.1.1.261
  sn-glycerol 1-phosphate + NAD(+) = dihydroxyacetone phosphate + NADH + H(+) [RHEA:21412]
  sn-glycerol 1-phosphate + NADP(+) = dihydroxyacetone phosphate + NADPH + H(+) [RHEA:21416]
  Cofactors: Zn(2+)
  Location: Cytoplasm
  Evidence for the pathway: by sequence model
Member: Digeranylgeranylglyceryl phosphate synthase, gene ubiA-2 (SSO0583), UniProt Q9UWY6, EC 2.5.1.42
  sn-3-O-(geranylgeranyl)glycerol 1-phosphate + (2E,6E,10E)-geranylgeranyl diphosphate = 2,3-bis-O-(geranylgeranyl)-sn-glycerol 1-phosphate + diphosphate [RHEA:18109] PMID:15356000
  Cofactors: Mg(2+), Ca(2+)
  Regulation: Inhibited by EDTA in vitro.
  Location: Cell membrane; Multi-pass membrane protein
  Function: Prenyltransferase that catalyzes the transfer of the geranylgeranyl moiety of geranylgeranyl diphosphate (GGPP) to the C2 hydroxyl of (S)-3-O-geranylgeranylglyceryl phosphate (GGGP). This reaction is the second ether-bond-formation step in the biosynthesis of archaeal membrane lipids. Cannot use other prenyl donors, i.e. farnesyl diphosphate (FPP) and phytyl diphosphate. Moreover, 4-hydroxybenzoate, 1,4-dihydroxy 2-naphthoate, homogentisate, and alpha-glycerophosphate do not function as prenyl acceptor substrates.
